LUC7L (Homo sapiens): relations recorded in Comparative Toxicogenomics Database
Gene-to-gene relations here were derived automatically, often by joining two papers through a shared chemical. They need not mean that one gene acts on the other.

LUC7L has its expression controlled by INS [PMID 28628672]; NOG [PMID 27188386].
LUC7L is affected by 3-isobutyl-1-methyl-7H-xanthine [PMID 28628672]; 4,4'-sulfonyldiphenol [PMID 28628672]; Aflatoxin B2 alpha [PMID 30157460]; Cuprizon [PMID 34122009]; FR900359 [PMID 37730182]; N(alpha)-methyl-L-tryptophan [PMID 31054353]; Resveratrol [PMID 23557933]; Zinc deficiency [PMID 18593933]; acrolein [PMID 32699268]; alpha-pinene [PMID 32699268]; avobenzone [PMID 31016361]; benzatropine [PMID 34122009]; benzo[a]pyrene [PMID 27901495]; bisphenol A [PMID 25181051, 31601247, 33376534, 33670352]; bisphenol F [PMID 28628672]; bortezomib [PMID 20977926]; caffeine [PMID 35688186]; copper(II) sulfate [PMID 19549813]; coumarin [PMID 35688186]; coumestrol [PMID 19167446]; dexamethasone [PMID 28628672]; dorsomorphin [PMID 27188386]; formaldehyde [PMID 27664576]; fulvestrant [PMID 31601247]; hydrogen peroxide [PMID 18951874, 20044591].
LUC7L is affected by indometacin [PMID 28628672]; ivermectin [PMID 32959892]; methyl methanesulfonate [PMID 23649840, 26011545]; ozone [PMID 32699268]; ribonucleotide; silicon dioxide [PMID 25351596]; sodium arsenite [PMID 34032870]; sunitinib [PMID 31533062]; temozolomide [PMID 31758290]; valproic acid [PMID 23179753, 24383497, 24935251, 25979313, 26272509, 27188386]; volatile organic compound [PMID 32699268]; vorinostat [PMID 27188386].